Organism: Arabidopsis thaliana
Source: ATRM (Arabidopsis Transcriptional Regulatory Map)

Repressed targets (1):
- AGL20 (AT2G45660), AGAMOUS-like 20: PMID 18390846, 12724541

Regulon: AGL31 regulon
Regulator gene: AT5G65050, AGAMOUS-like 31
